Reaction: Drugs [side 1] = Drugs [side 2]
Mass and charge balanced. Transport between compartments.
Compounds:
- Drugs (MNXM167664; seedM:cpd29212)

The same reaction in each source database:
- ModelSEED: Drugs [inside] = Drugs [outside]

Names: TRANS-RXN-92.ce

Source identifiers: ModelSEED rxn29105
MetaNetX MNXR178653
